T-box(Asn) regulon
Bacillus halodurans C-125, RegPrecise 3

Biological process: Amino acid metabolism
Effector: Asn-tRNA
Regulator family: RF00230
Regulog: T-box(Asn) - Bacillales
Regulator type: RNA regulatory element
Size: 2 genes in 1 operons
Method: comparative genomics reconstruction; positions are relative to the first gene's start codon

Regulated operons:
Operon hisS-aspS
  Element: GGTTTCCGATGAAGA... at -367 (score 137.9)
  hisS (BH1251): Histidyl-tRNA synthetase (EC 6.1.1.21)
  aspS (BH1252): Aspartyl-tRNA synthetase (EC 6.1.1.12)
